MNXR136850: glutarate--coa ligase

Reaction: glutarate + ATP + CoA = glutaryl-CoA + diphosphate + AMP
Mass and charge balanced.
Compounds:
- glutarate (MNXM1021; chebi:30921), C5H6O4, charge -2, SMILES O=C([O-])CCCC(=O)[O-]
- ATP (MNXM3; chebi:30616), C10H12N5O13P3, charge -4, SMILES NC1=NC=NC2=C1N=CN2[C@@H]1O[C@H](COP(=O)([O-])OP(=O)([O-])OP(=O)([O-])[O-])[C@@H](O)[C@H]1O
- CoA (MNXM727276; chebi:57287), C21H32N7O16P3S, charge -4, SMILES CC(C)(COP(=O)([O-])OP(=O)([O-])OC[C@H]1O[C@@H](N2C=NC3=C2N=CN=C3N)[C@H](O)[C@@H]1OP(=O)([O-])[O-])[C@@H](O)C(=O)NCCC(=O)NCCS
- glutaryl-CoA (MNXM1104451; chebi:57378), C26H37N7O19P3S, charge -5, SMILES CC(C)(COP(=O)([O-])OP(=O)([O-])OC[C@H]1O[C@@H](N2C=NC3=C2N=CN=C3N)[C@H](O)[C@@H]1OP(=O)([O-])[O-])[C@@H](O)C(=O)NCCC(=O)NCCSC(=O)CCCC(=O)[O-]
- diphosphate (MNXM11; chebi:33019), HO7P2, charge -3, SMILES [H]OP(=O)([O-])OP(=O)([O-])[O-]
- AMP (MNXM728294; chebi:456215), C10H12N5O7P, charge -2, SMILES NC1=NC=NC2=C1N=CN2[C@@H]1O[C@H](COP(=O)([O-])[O-])[C@@H](O)[C@H]1O

The same reaction in each source database:
- ModelSEED rxn12263 (glutarate--coa ligase; GLUTARATE--COA-LIGASE-RXN): ATP + CoA + Glutarate = PPi + AMP + H+ + Glutaryl-CoA
